# ACVR1 (activin A receptor type 1)

Organism: Homo sapiens
Source: iPTMnet

Substrates (phosphorylation sites) (1):
- SMAD1 (SMAD family member 1): S462 (HPRD); S463 (HPRD); S465 (HPRD); PMID 10085121, 9136927, 9748228, 19651622
